Vitamin B6 metabolism in Synechocystis sp. PCC 6803
Subsystem of iJN678, a genome-scale metabolic model of Synechocystis sp. PCC 6803. It holds 5 reactions and 2 genes.

1. Pyridoxine 5'-phosphate synthase
   1-deoxy-D-xylulose 5-phosphate + NAD+ + O-Phospho-4-hydroxy-L-threonine -> CO2 + 2 H2O + H+ + NADH + Pyridoxine 5'-phosphate + Phosphate  (cytosol)
   Genes: pdxA

2. Pyridoxine 5'-phosphate oxidase, EC 1.4.3.5
   O2 + Pyridoxine 5'-phosphate <-> Hydrogen peroxide + Pyridoxal 5'-phosphate  (cytosol)
   Genes: pdxH

3. Pyridoxamine 5'-phosphate oxidase, EC 1.4.3.5
   H2O + O2 + Pyridoxamine 5'-phosphate -> Hydrogen peroxide + Ammonium + Pyridoxal 5'-phosphate  (cytosol)
   Genes: pdxH

4. Pyridoxine oxidase, EC 1.1.3.12, 1.4.3.5
   O2 + Pyridoxine <-> Hydrogen peroxide + Pyridoxal  (cytosol)
   Genes: pdxH

5. Pyridoxal oxidase, EC 1.4.3.5
   2 H2O + Ammonium + 0.5 O2 + Pyridoxal <-> 2 Hydrogen peroxide + Pyridoxamine  (cytosol)
   Genes: pdxH

Genes: pdxH, pdxA